Reaction: O2 + Monapinone E <-> H2O + Dinapinone E (SABIO-RK)

Talaromyces pinophilus: With oxygen as acceptor (EC 1.10.3), MCE (A0A1S7IUL2). Source: Discovery of a Fungal Multicopper Oxidase That Catalyzes the Regioselective Coupling of a Tricyclic Naphthopyranone To Produce Atropisomers (PMID 29468784).
  - Monapinone E + O2 => H2O + Dinapinone E; rate law Michaelis-Menten; 50 °C; concentration(Monapinone E) 0 to 0.0002 M, Vmax 5.55e-05 ± 8.017e-06 mol s^-1 g^-1, Km(Monapinone E) 8.5e-05 ± 2.62e-05 M